Organism: Nitrobacter hamburgensis (strain DSM 10229 / NCIMB 13809 / X14)

Member: 7-cyano-7-deazaguanine synthase, gene queC (Nham_1846), UniProt Q1QM87, EC 6.3.4.20
  7-carboxy-7-carbaguanine + NH4(+) + 2 ATP => 7-cyano-7-carbaguanine + 2 AMP + 2 diphosphate + 2 H(+) [RHEA:27982]
  7-carboxy-7-carbaguanine + ATP + H(+) => 7-carboxyadenylyl-7-carbaguanine + diphosphate [RHEA:85175]
  7-carboxyadenylyl-7-carbaguanine + NH4(+) => 7-amido-7-carbaguanine + AMP + 2 H(+) [RHEA:85179]
  7-amido-7-carbaguanine + ATP => 7-iminomethyladenylyl-7-carbaguanine + diphosphate [RHEA:85183]
  7-iminomethyladenylyl-7-carbaguanine => 7-cyano-7-carbaguanine + AMP + H(+) [RHEA:85187]
  Cofactors: Zn(2+)
  Function: Catalyzes the ATP-dependent conversion of 7-carboxy-7-deazaguanine (CDG) to 7-cyano-7-deazaguanine (preQ(0)).
  Evidence for the pathway: by sequence model

Pathway: 7-cyano-7-deazaguanine biosynthesis (purine metabolism) in Nitrobacter hamburgensis (strain DSM 10229 / NCIMB 13809 / X14).
